MNXR122442: RXN-8714.c

Reaction: N-[(E)-sinapoyl]tyramine + H(+) + CoA = tyramine + (E)-sinapoyl-CoA
Mass and charge balanced.
Compounds:
- N-[(E)-sinapoyl]tyramine (MNXM107149; chebi:70105), C19H21NO5, charge 0, SMILES COC1=CC(/C=C/C(=O)NCCC2=CC=C(O)C=C2)=CC(OC)=C1O
- H(+) (MNXM1; mnx:PROTON), H, charge 1, SMILES [H+]
- CoA (MNXM727276; chebi:57287), C21H32N7O16P3S, charge -4, SMILES CC(C)(COP(=O)([O-])OP(=O)([O-])OC[C@H]1O[C@@H](N2C=NC3=C2N=CN=C3N)[C@H](O)[C@@H]1OP(=O)([O-])[O-])[C@@H](O)C(=O)NCCC(=O)NCCS
- tyramine (MNXM603; chebi:327995), C8H12NO, charge 1, SMILES [NH3+]CCC1=CC=C(O)C=C1
- (E)-sinapoyl-CoA (MNXM953; chebi:57393), C32H42N7O20P3S, charge -4, SMILES COC1=CC(/C=C/C(=O)SCCNC(=O)CCNC(=O)[C@H](O)C(C)(C)COP(=O)([O-])OP(=O)([O-])OC[C@H]2O[C@@H](N3C=NC4=C3N=CN=C4N)[C@H](O)[C@@H]2OP(=O)([O-])[O-])=CC(OC)=C1O
EC numbers: 2.3.1.110 (tyramine N-feruloyltransferase)

The same reaction in each source database:
- MetaCyc RXN-8714: tyramine + sinapoyl-CoA => H+ + sinapoyltyramine + coenzyme A
- ModelSEED rxn25099 (RXN-8714.c): Sinapoyl-CoA + Tyramine = CoA + H+ + sinapoyltyramine
